Lipid IV(A) biosynthesis in Pseudomonas fluorescens (strain SBW25)

Class: Glycolipid biosynthesis

Sub-pathway: lipid IV(A) from (3R)-3-hydroxytetradecanoyl-[acyl-carrier-protein] and UDP-N-acetyl-alpha-D-glucosamine
Step 1 of 6: Acyl-[acyl-carrier-protein]--UDP-N-acetylglucosamine O-acyltransferase, gene lpxA (PFLU_1282), UniProt C3K607, EC 2.3.1.129
  a (3R)-hydroxyacyl-[ACP] + UDP-N-acetyl-alpha-D-glucosamine = a UDP-3-O-[(3R)-3-hydroxyacyl]-N-acetyl-alpha-D-glucosamine + holo-[ACP] [RHEA:67812]
  Location: Cytoplasm
  Evidence for the pathway: by sequence model
Step 2 of 6: UDP-3-O-acyl-N-acetylglucosamine deacetylase, gene lpxC (PFLU_0953), UniProt C3KDE0, EC 3.5.1.108
  a UDP-3-O-[(3R)-3-hydroxyacyl]-N-acetyl-alpha-D-glucosamine + H2O = a UDP-3-O-[(3R)-3-hydroxyacyl]-alpha-D-glucosamine + acetate [RHEA:67816]
  Cofactors: Zn(2+)
  Evidence for the pathway: by sequence model
Step 4 of 6: UDP-2,3-diacylglucosamine hydrolase, gene lpxH (PFLU_3874), UniProt C3JYD6, EC 3.6.1.54
  UDP-2-N,3-O-bis[(3R)-3-hydroxytetradecanoyl]-alpha-D-glucosamine + H2O = 2-N,3-O-bis[(3R)-3-hydroxytetradecanoyl]-alpha-D-glucosaminyl 1-phosphate + UMP + 2 H(+) [RHEA:25213]
  Cofactors: Mn(2+)
  Location: Cell inner membrane; Peripheral membrane protein; Cytoplasmic side
  Evidence for the pathway: by sequence model
Step 6 of 6: Tetraacyldisaccharide 4'-kinase, gene lpxK (PFLU_3772), UniProt C3JY29, EC 2.7.1.130
  a lipid A disaccharide + ATP = a lipid IVA + ADP + H(+) [RHEA:67840]
  Function: Transfers the gamma-phosphate of ATP to the 4'-position of a tetraacyldisaccharide 1-phosphate intermediate (termed DS-1-P) to form tetraacyldisaccharide 1,4'-bis-phosphate (lipid IVA).
  Evidence for the pathway: by sequence model
